Regulon: YwbI regulon
Species: Bacillus amyloliquefaciens FZB42
Database: RegPrecise 3
Biological process: Cell wall metabolism
Regulator family: LysR
Regulator locus tag: RBAM_035570
Regulog: YwbI - Bacillales
Regulator type: Transcription factor
Size: 3 genes in 2 operons
Method: comparative genomics reconstruction; positions are relative to the first gene's start codon

Regulated operons:
Operon cidA-ywbG
  Site: ATATGTATTTTACCTAT at -60 (score 6)
  cidA (RBAM_035580): Holin-like protein CidA
  ywbG (RBAM_035590): Anti-holin factor controlling activity of murein hydrolases
Operon ywbI
  Site: ATAGGTAAAATACATAT at -63 (score 6)
  ywbI (RBAM_035570): Transcriptional regulator, LysR family
